Gpi1 (MGI:MGI:95797)
Organism: Mus musculus
Type: Gene Ontology causal activity model

Annotated activities:
- Gpi1 has glucose-6-phosphate isomerase activity; occurs in liver [direct assay: PMID 1582174, PMID 2344351, PMID 7277315]
- Gpi1 has glucose-6-phosphate isomerase activity; occurs in blood [direct assay: PMID 15155459, PMID 1582174, PMID 2344351]
- Gpi1 has glucose-6-phosphate isomerase activity; occurs in metanephros [direct assay: PMID 1180875, PMID 1582174, PMID 2344351]
- Gpi1 has glucose-6-phosphate isomerase activity; occurs in testis [direct assay: PMID 7277315]
- Gpi1 has glucose-6-phosphate isomerase activity; occurs in sperm [direct assay: PMID 7277315]
- Gpi1 has glucose-6-phosphate isomerase activity; occurs in heart [direct assay: PMID 1582174]
- Gpi1 has glucose-6-phosphate isomerase activity; occurs in erythrocyte [direct assay: PMID 1582174, PMID 2344351]
- Gpi1 has glucose-6-phosphate isomerase activity; occurs in plasma [direct assay: PMID 1582174, PMID 2344351]
- Gpi1 has glucose-6-phosphate isomerase activity; occurs in muscle tissue [direct assay: PMID 1582174, PMID 2344351]
- Gpi1 has glucose-6-phosphate isomerase activity; occurs in lung [direct assay: PMID 1582174, PMID 2344351]
- Gpi1 has glucose-6-phosphate isomerase activity; occurs in spleen [direct assay: PMID 1582174, PMID 2344351]
- Gpi1 has glucose-6-phosphate isomerase activity; occurs in brain [direct assay: PMID 1582174]
- Gpi1 has glucose-6-phosphate isomerase activity [direct assay: PMID 7323947]
- Gpi1 acts causally upstream of or within glucose homeostasis [mutant phenotype: PMID 8417789]
- Gpi1 acts causally upstream of or within mesoderm formation [mutant phenotype: PMID 8922529]
- Gpi1 acts causally upstream of or within glycolytic process [curator inference, direct assay: PMID 1235912, PMID 15665293]
- Gpi1 acts causally upstream of or within glycolytic process (occurs in sperm; occurs in liver) [curator inference: PMID 7277315]
- Gpi1 acts causally upstream of or within erythrocyte homeostasis [mutant phenotype: PMID 8417789]
- Gpi1 acts causally upstream of or within glycolytic process (occurs in sperm; occurs in testis) [curator inference: PMID 7277315]
- Gpi1 acts causally upstream of or within glycolytic process (occurs in erythrocyte) [mutant phenotype: PMID 8417789]
- Gpi1 acts causally upstream of or within in utero embryonic development [mutant phenotype: PMID 1582174]
Other statements:
- Gpi1 (located in ciliary membrane) [direct assay: PMID 22179047]
- Gpi1 (located in plasma membrane) [direct assay: PMID 22179047]